Temozolomide resistance in glioblastoma - a comprehensive review
Mechanisms of temozolomide resistance in glioblastoma - a comprehensive review. Neha Singh, et al. Cancer Drug Resist. 2021;4(1):17-43. PMC8319838, F3

Molecular pathways associated with TMZ resistance. In the RTK pathway, activation of RTK results in downstream signaling controlling cell survival or apoptosis. Amplification of EGFR and inclusion of the mutant variant EGFRvIII, both RTKs, occurs in a majority of GBM. EGFRvIII has been shown to be a constitutively active mutant of EGFR, with ligand-independent activation resulting in RTK/RAS/PI3 dysregulation. Modified from Pearson et al.[]. TMZ: temozolomide; RTKs: receptor tyrosine kinases; EGFR: epidermal growth factor receptor; EGFRvIII: epidermal growth factor receptor variant III

Automatic matches of the figure's words to Homo sapiens gene names (unchecked): PTEN, BAD, EGFR, EGF, MTOR
